SynGO synapse annotation of Rpl27a
GO-CAM causal activity model. Organism: Mus musculus.
Rationale: Suppl. Table S1 row 3384. Experimental description: "In-depth protein profiling of the postsynaptic density from mouse hippocampus using data-independent acquisition proteomics."

Annotated activities:
1. activity of Rpl27a [cell fractionation, mass spectrometry: PMID 25211037]
   occurs in: synapse (part of hippocampal formation) [PMID 25211037]

Gene products: Rpl27a